MNXR121502: reaction in the MetaNetX namespace

Reaction: NADH + 3-ethyl-2-oxosuccinate + H(+) = 3-ethylmalate + NAD(+)
Mass and charge balanced.
Compounds:
- NADH (MNXM10; chebi:57945), C21H27N7O14P2, charge -2, SMILES NC(=O)C1=CN([C@@H]2O[C@H](COP(=O)([O-])OP(=O)([O-])OC[C@H]3O[C@@H](N4C=NC5=C4N=CN=C5N)[C@H](O)[C@@H]3O)[C@@H](O)[C@H]2O)C=CC1
- 3-ethyl-2-oxosuccinate (MNXM164223; metacycM:CPD-19492), C6H6O5, charge -2, SMILES CCC(C(=O)[O-])C(=O)C(=O)[O-]
- H(+) (MNXM1; mnx:PROTON), H, charge 1, SMILES [H+]
- 3-ethylmalate (MNXM4331; chebi:57425), C6H8O5, charge -2, SMILES CCC(C(=O)[O-])C(O)C(=O)[O-]
- NAD(+) (MNXM8; chebi:57540), C21H26N7O14P2, charge -1, SMILES NC(=O)C1=CC=C[N+]([C@@H]2O[C@H](COP(=O)([O-])OP(=O)([O-])OC[C@H]3O[C@@H](N4C=NC5=C4N=CN=C5N)[C@H](O)[C@@H]3O)[C@@H](O)[C@H]2O)=C1

The same reaction in each source database:
- MetaCyc RXN-18210: 3-ethylmalate + NAD+ <=> 3-ethyl-2-oxosuccinate + NADH + H+
- ModelSEED rxn41873: NAD + 3-Ethylmalate = NADH + H+ + 3-ethyl-2-oxosuccinate
